# Phenbenzamine H1-Antihistamine Action (SMP0059702, PW060645)

Organism: Homo sapiens
Category: Metabolite Pathway / Drug Action

## Description
Phenbenzamine is a first-generation ethylenediamine H1-antihistamine. H1-antihistamines interfere with the agonist action of histamine at the H1 receptor and are administered to attenuate inflammatory process in order to treat conditions such as allergic rhinitis, allergic conjunctivitis, and urticaria. Reducing the activity of the NF-κB immune response transcription factor through the phospholipase C and the phosphatidylinositol (PIP2) signalling pathways also decreases antigen presentation and the expression of pro-inflammatory cytokines, cell adhesion molecules, and chemotactic factors. Furthermore, lowering calcium ion concentration leads to increased mast cell stability which reduces further histamine release. First-generation antihistamines readily cross the blood-brain barrier and cause sedation and other adverse central nervous system (CNS) effects (e.g. nervousness and insomnia). Second-generation antihistamines are more selective for H1-receptors of the peripheral nervous system (PNS) and do not cross the blood-brain barrier. Consequently, these newer drugs elicit fewer adverse drug reactions.

## Reactions
1. Transport: Calcium [Endoplasmic Reticulum] => Calcium [Cytoplasm]; transporter: Inositol 1,4,5-trisphosphate receptor type 1 (ITPR1)
2. Histamine H1 receptor (Homo sapiens)_Gαq (Homo sapiens)_Guanosine diphosphate_Gβγ (Homo sapiens) (HRH1, GNAQ, GNB1, GNG2) => Histamine_Histamine H1 receptor (Homo sapiens) (HRH1) + Guanosine triphosphate_Gαq (Homo sapiens) (GNAQ) + Gβγ (GNB1, GNG2); in Cell Membrane
3. Water + phosphatidylinositol 4,5-bisphosphate => 1,2-diacyl-sn-glycerol + Inositol 1,4,5-trisphosphate; catalyst: 1-phosphatidylinositol 4,5-bisphosphate phosphodiesterase beta-1 (PLCB1); in Cell Membrane

## Regulation
[Guanosine triphosphate:Gαq] activates (+) Phospholipase C, beta 1
Histamine activates (+) [Histamine H1 receptor:Gαq:Guanosine diphosphate:Gβγ]
1,2-Diacyl-sn-glycerol activates (+) protein kinase C beta
Inositol 1,4,5-trisphosphate activates (+) Inositol 1,4,5-trisphosphate receptor type 1 (ITPR1)
protein kinase C beta activates (+) Nuclear factor NF-kappa-B p105 subunit (NFKB1)
Calcium activates (+) protein kinase C beta
Phenbenzamine inhibits (-) [Histamine:Histamine H1 receptor]

## Linked pathways
Mast Cells Release Histamine via Histamine

## Proteins
Gβ (GNB1, P62873); Protein kinase C beta type (PRKCB, P05771); Inositol 1,4,5-trisphosphate receptor type 1 (ITPR1, Q14643); Guanine nucleotide-binding protein G(q) subunit alpha (GNAQ, P50148); 1-phosphatidylinositol 4,5-bisphosphate phosphodiesterase beta-1 (PLCB1, Q9NQ66); Gγ (GNG2, P59768); Nuclear factor NF-kappa-B p105 subunit (NFKB1, P19838); Histamine H1 receptor (HRH1, P35367)

## Metabolites
1,2-diacyl-sn-glycerol; Calcium; Guanosine diphosphate; Guanosine triphosphate; Histamine; Inositol 1,4,5-trisphosphate; Phenbenzamine; Water; phosphatidylinositol 4,5-bisphosphate

## References
PMID 22035879, PMID 7913608, PMID 2174351, PMID 27110120, PMID 11118617, PMID 10760467, PMID 9628581, PMID 27108799, PMID 3095147, PMID 16710414, PMID 10833460, PMID 17974005